Relations of Homo sapiens PLA2G10 in HumanCyc, through Pathway Commons
The pairs below are inferred automatically from reactions and complexes. Any citations are for those, not for the pair itself.

PLA2G10 catalyses a step that follows the step catalysed by CEPT1 [PMID 10191259]; CHPT1; LPCAT1; LPCAT2; LPCAT3; LPCAT4.
PLA2G10 catalyses a step that precedes the step catalysed by CLC; LGALS13; LPCAT1; LPCAT2; LPCAT3; LPCAT4; LYPLA1; LYPLA2; PLA2G15; PNPLA6.